Reaction: H2O + p-Nitrophenyl-N-acetyl-beta-chitotrioside <-> N-Acetyl-beta-chitotrioside + p-Nitrophenol (SABIO-RK)

Gallus gallus: lysozyme (EC 3.2.1.17), LYZ (P00698). Source: Switching by pulse electric field of the elevated enzymatic reaction in the core of polyion complex micelles (PMID 14664571).
  p-Nitrophenyl-N-acetyl-beta-chitotrioside + H2O => p-Nitrophenol + N-Acetyl-beta-chitotrioside; tissue egg white; rate law Michaelis-Menten; pH 7.4, 25 °C; Km(p-Nitrophenyl-N-acetyl-beta-chitotrioside) 6.48e-05 M, Vmax 2.81e-08 mol/s, concentration(unknown compound) 0.00014 M
  p-Nitrophenyl-N-acetyl-beta-chitotrioside + H2O => p-Nitrophenol + N-Acetyl-beta-chitotrioside; tissue egg white; rate law Michaelis-Menten; pH 7.4, 25 °C; Km(p-Nitrophenyl-N-acetyl-beta-chitotrioside) 0.00327 M, concentration(unknown compound) 0.00014 M, Vmax 2.74e-08 mol/s